One subsystem of iKS1317 (BioModels BIOMD0000001087), a genome-scale metabolic model of an unnamed organism: 11 reactions and 16 genes.
The model assigns no subsystems; reactions are grouped by the KEGG pathway of their KEGG reaction, so a group may be only a fragment of its pathway.

1. futalosine hydrolase, EC 3.2.2.26
   futalosine + H2O => de-Hypoxanthine futalosine + Hypoxanthine  (cytoplasm)
   Genes: SCD12A.10c [SCO4327]

2. tyrosine transaminase, EC 2.6.1.9
   2-Oxoglutarate + L-Tyrosine <=> 3-(4-Hydroxyphenyl)pyruvate + L-Glutamate  (cytoplasm)
   Genes: SCI39.06 [SCO1859] or SCO2053 or SCO3944 or SCO4645 or SCH10.36 [SCO3658]

3. 4-Hydroxyphenylpyruvate:oxygen oxidoreductase, EC 1.13.11.27
   3-(4-Hydroxyphenyl)pyruvate + O2 => CO2 + Homogentisate  (cytoplasm)
   Genes: SCE19A.27c [SCO2927]

4. isochorismate synthase, EC 5.4.4.2
   chorismate => Isochorismate  (cytoplasm)
   Genes: SCO7691

5. 2-succinyl-5-enolpyruvyl-6-hydroxy-3-cyclohexene-1-carboxylate synthase, EC 2.2.1.9
   2-Oxoglutarate + Isochorismate <=> 2-Succinyl-5-enolpyruvyl-6-hydroxy-3-cyclohexene-1-carboxylate + CO2  (cytoplasm)

6. 2-succinyl-6-hydroxy-2,4-cyclohexadiene-1-carboxylate synthase, EC 4.2.99.20
   2-Succinyl-5-enolpyruvyl-6-hydroxy-3-cyclohexene-1-carboxylate <=> SHCHC + Pyruvate  (cytoplasm)

7. o-succinylbenzoate synthase, EC 4.2.1.113
   SHCHC => H2O + O-succinylbenzoate  (cytoplasm)

8. o-succinylbenzoate-CoA ligase, EC 6.2.1.26
   ATP + CoA + O-succinylbenzoate => AMP + Diphosphate + o-Succinylbenzoyl-CoA  (cytoplasm)

9. 1,4-dihydroxy-2-naphthoate prenyltransferase
   1,4-Dihydroxy-2-naphthoate + all-trans-Nonaprenyl diphosphate => 2-Demethylmenaquinone + CO2 + 2 H+ + Diphosphate  (cytoplasm)

10. demethylmenaquinone methyltransferase, EC 2.1.1.163
   2-Demethylmenaquinone + S-Adenosyl-L-methionine => S-Adenosyl-L-homocysteine + Menaquinone 9  (cytoplasm)
   Genes: ubiE [SCO4556]

11. NADH dehydrogenase (menaquinone-9 & 0 protons), EC 1.6.99.3, 1.6.5.2
   H+ + Menaquinone 9 + NADH => Menaquinol 9 + NAD+  (cytoplasm)
   Genes: SCO3092 or SC4B10.02 [SCO7101] or SC5F8.29c [SCO7319] or SC1E6.05 [SCO6496] or SCJ1.07 [SCO0158] or SCD72A.05 [SCO4119] or SCO4593

Genes: SCD12A.10c, SCO3092, SC4B10.02, SC5F8.29c, SC1E6.05, SCJ1.07, SCD72A.05, SCO4593, SCE19A.27c, SCI39.06, SCO2053, SCO3944, SCO4645, SCH10.36, SCO7691, ubiE

Subsystem: Ubiquinone and other terpenoid-quinone biosynthesis